# Basifungin (USAN/INN)
KEGG drug D03057

## Properties
  Formula: C60H92N8O11
  Exact mass: 1100.6886
  Mol weight: 1101.42

## Efficacy
  Antifungal

## Comment
  Echinocandins

## Cross-references
  CAS: 127785-64-2
  PubChem: 17397212
  LigandBox: D03057
  NIKKAJI: J444.272E
